Equation: (2E)-geranyl diphosphate = alpha-terpinene + diphosphate
Left side:
- (2E)-geranyl diphosphate [geranyl diphosphate(3−)]: CHEBI:58057; formula C10H17O7P2, charge -3; SMILES CC(C)=CCC/C(C)=C/COP(=O)([O-])OP(=O)([O-])[O-]
Right side:
- alpha-terpinene [α-terpinene]: CHEBI:10334; formula C10H16, charge 0; SMILES CC1=CC=C(C(C)C)CC1
- diphosphate [diphosphate(3−)]: CHEBI:33019; formula HO7P2, charge -3; SMILES O=P([O-])([O-])OP(=O)([O-])O
Reaction SMILES (left to right): CC(C)=CCC/C(C)=C/COP(=O)([O-])OP(=O)([O-])[O-]>>CC1=CC=C(C(C)C)CC1.O=P([O-])([O-])OP(=O)([O-])O
Status: approved, chemically balanced.

Enzymes curated in Swiss-Prot (5 proteins, 5 organisms):
- Cananga odorata (Ylang-ylang tree) (Uvaria odorata): TPS1 (A0A7G5KLV0; physiological direction left-to-right; experimental; PMID:25956881)
- Cannabis sativa (Hemp) (Marijuana): TPS33PK (A0A1V0QSF4; physiological direction left-to-right; experimental; PMID:28355238)
- Hedychium coronarium (White butterfly ginger-lily): TPS7 (W6HUT3; physiological direction left-to-right; experimental; PMID:25056927)
- Origanum vulgare (Wild marjoram): TPS2 (E2E2P0; physiological direction left-to-right; experimental; PMID:20419468)
- Thymus vulgaris (Thyme): TPS1 (A0A0M3Q1Q3; physiological direction left-to-right; by similarity)

Literature: PMID:20419468, PMID:736574, PMID:8460944

Enzyme classification: EC 4.2.3.115, alpha-terpinene synthase
Cross-references: MetaCyc RXN-8546; KEGG R09970
Rhea entry RHEA:32563.
